Disease: Argininosuccinic aciduria
KEGG disease H01028
Also called: Argininosuccinate lyase deficiency
Category: Inherited metabolic disorder

Arginosuccinicaciduria (ARGINSA) is an autosomal recessive disorder of the urea cycle that is caused by defects in argininosuccinate lyase. ARGINSA is characterized by mental and physical retardation, liver enlargement, skin lesions, dry and brittle hair showing trichorrhexis nodosa microscopically and fluorescing red, convulsions, and episodic unconsciousness.

Genes:
- ASL (argininosuccinate lyase)

Pathways:
- Arginine biosynthesis (hsa00220)

Networks:
- Urea cycle (nt06010)

Parent group:
- Primary hyperammonemia (Urea cycle disorders)

Classification:
- Human diseases in ICD-11 classification > 05 Endocrine, nutritional or metabolic diseases > Metabolic disorders > Inborn errors of metabolism > 5C50  Inborn errors of amino acid or other organic acid metabolism
- Pathway-based classification of diseases > Amino acid metabolism > nt06010  Urea cycle

Cross-references:
- ICD-11: 5C50.A0
- ICD-10: E72.2
- MeSH: D056807
- OMIM: 207900

References:
- Nagamani SCS et al. Argininosuccinate Lyase Deficiency GeneReviews (1993)
- Imtiaz F et al. Novel mutations underlying argininosuccinic aciduria in Saudi Arabia. BMC Res Notes 3:79 (2010) doi:10.1186/1756-0500-3-79
- Consensus statement from a conference for the management of patients with urea cycle disorders. J Pediatr 138:S1-5 (2001) PMID:11148543 [therapy]
- Nagamani SC et al. Nitric-oxide supplementation for treatment of long-term complications in argininosuccinic aciduria. Am J Hum Genet 90:836-46 (2012) PMID:22541557 [therapy]
